zolmitriptan
Rattus norvegicus, Comparative Toxicogenomics Database, MeSH C089750

Interactions in context:
- zolmitriptan inhibits the reaction [Diethylnitrosamine results in decreased expression of BAD mRNA] (PMID 31129132)
- zolmitriptan inhibits the reaction [Diethylnitrosamine results in decreased expression of BAD protein] (PMID 31129132)
- zolmitriptan inhibits the reaction [Diethylnitrosamine results in decreased expression of BAX mRNA] (PMID 31129132)
- zolmitriptan inhibits the reaction [Diethylnitrosamine results in decreased expression of BAX protein] (PMID 31129132)
- zolmitriptan inhibits the reaction [Diethylnitrosamine results in increased expression of BCL2 mRNA] (PMID 31129132)
- zolmitriptan inhibits the reaction [Diethylnitrosamine results in increased expression of BCL2 protein] (PMID 31129132)
- zolmitriptan inhibits the reaction [Diethylnitrosamine results in increased expression of BCL2L1 mRNA] (PMID 31129132)
- zolmitriptan inhibits the reaction [Diethylnitrosamine results in increased expression of BCL2L1 protein] (PMID 31129132)
- zolmitriptan inhibits the reaction [Diethylnitrosamine results in decreased expression of CASP3 mRNA] (PMID 31129132)
- zolmitriptan inhibits the reaction [Diethylnitrosamine results in decreased expression of CASP3 protein] (PMID 31129132)
- zolmitriptan inhibits the reaction [Diethylnitrosamine results in decreased expression of CASP9 mRNA] (PMID 31129132)
- zolmitriptan inhibits the reaction [Diethylnitrosamine results in decreased expression of CASP9 protein] (PMID 31129132)
- zolmitriptan inhibits the reaction [Diethylnitrosamine results in increased expression of GPT protein] (PMID 31129132)
- zolmitriptan inhibits the reaction [Diethylnitrosamine results in increased expression of NOS2 mRNA] (PMID 31129132)
- zolmitriptan inhibits the reaction [Diethylnitrosamine results in decreased expression of NOS3 mRNA] (PMID 31129132)
- Dextromethorphan promotes the reaction [zolmitriptan inhibits the reaction [Reserpine results in increased expression of SNCA protein]] (PMID 38229316)
- Glutamic Acid inhibits the reaction [zolmitriptan inhibits the reaction [Reserpine results in increased expression of SNCA protein]] (PMID 38229316)
- zolmitriptan inhibits the reaction [Reserpine results in increased expression of SNCA protein] (PMID 38229316)

Effects on cell and tissue processes:
- zolmitriptan inhibits the reaction [Diethylnitrosamine results in increased cholesterol biosynthetic process], in Serum (PMID 31129132)
- Glutamic Acid inhibits the reaction [zolmitriptan inhibits the reaction [Reserpine affects cognition]] (PMID 38229316)
- zolmitriptan inhibits the reaction [Reserpine affects cognition] (PMID 38229316)
- Glutamic Acid inhibits the reaction [zolmitriptan inhibits the reaction [[Reserpine results in increased detection of oxidative stress] which results in decreased abundance of Glutathione]], in Brain (PMID 38229316)
- Glutamic Acid inhibits the reaction [zolmitriptan inhibits the reaction [[Reserpine results in increased detection of oxidative stress] which results in increased abundance of Malondialdehyde]], in Brain (PMID 38229316)
- zolmitriptan inhibits the reaction [[Reserpine results in increased detection of oxidative stress] which results in decreased abundance of Glutathione], in Brain (PMID 38229316)
- zolmitriptan inhibits the reaction [[Reserpine results in increased detection of oxidative stress] which results in increased abundance of Malondialdehyde], in Brain (PMID 38229316)
- Glutamic Acid inhibits the reaction [zolmitriptan inhibits the reaction [Reserpine affects drinking behavior]] (PMID 38229316)
- zolmitriptan inhibits the reaction [Reserpine affects drinking behavior] (PMID 38229316)
- Glutamic Acid inhibits the reaction [zolmitriptan inhibits the reaction [Reserpine affects feeding behavior]] (PMID 38229316)
- zolmitriptan inhibits the reaction [Reserpine affects feeding behavior] (PMID 38229316)
- zolmitriptan inhibits the reaction [Diethylnitrosamine results in increased glutathione biosynthetic process], in Liver (PMID 31129132)
- Glutamic Acid inhibits the reaction [zolmitriptan inhibits the reaction [Reserpine affects motor behavior]] (PMID 38229316)
- zolmitriptan inhibits the reaction [Reserpine affects motor behavior] (PMID 38229316)
- zolmitriptan inhibits the reaction [Diethylnitrosamine results in increased triglyceride biosynthetic process], in Serum (PMID 31129132)
